SMCR8 (SMCR8-C9orf72 complex subunit)
Homo sapiens, CollecTRI2

Regulator class: other regulator or complex
Content: signed links from curated resources and from text mining of abstracts (ExTRI2); counts in brackets are statements of an increase or a decrease

Activated targets (1):
- WIPI2 (WD repeat domain, phosphoinositide interacting 2): SIGNOR (2 up, 0 down); PMID 28169830

Repressed targets (1):
- ULK1 (unc-51 like autophagy activating kinase 1): GOA, SIGNOR (0 up, 3 down); PMID 28195531
